One subsystem of Oliveira2022 - GSM Model of the Xylella fastidiosa’s_iMS508 (BioModels MODEL2205020002), a genome-scale metabolic model of Xylella fastidiosa: 52 reactions and 13 genes.

1. (3R)-3-Hydroxyoctanoyl-[acyl-carrierprotein]<=>trans-Oct-2-enoyl-[acp]+H2O, EC 2.3.1.86, 2.3.1.85, 4.2.1.59
   (3R)-3-Hydroxyoctanoyl-[acyl-carrier protein] <-> trans-Oct-2-enoyl-[acp] + H2O  (cytoplasmic)
   Genes: fabA or fabZ

2. Octanoyl-[acp]+NAD+<=>trans-Oct-2-enoyl-[acp]+NADH+H+, EC 1.3.1.9
   Octanoyl-[acp] + NAD+ <-> trans-Oct-2-enoyl-[acp] + NADH + H+  (cytoplasmic)
   Genes: B9J09_RS06005

3. Dodecanoyl-[acyl-carrierprotein]+NAD+<=>trans-Dodec-2-enoyl-[acp]+NADH+H+, EC 1.3.1.9
   Dodecanoyl-[acyl-carrier protein] + NAD+ <-> trans-Dodec-2-enoyl-[acp] + NADH + H+  (cytoplasmic)
   Genes: B9J09_RS06005

4. (R)-3-Hydroxydodecanoyl-[acp]<=>trans-Dodec-2-enoyl-[acp]+H2O, EC 2.3.1.86, 2.3.1.85, 4.2.1.59
   (R)-3-Hydroxydodecanoyl-[acp] <-> trans-Dodec-2-enoyl-[acp] + H2O  (cytoplasmic)
   Genes: fabA or fabZ

5. (S)-3-Hydroxyoctanoyl-CoA<=>trans-Oct-2-enoyl-CoA+H2O, EC 4.2.1.17, 4.2.1.74
   (S)-3-Hydroxyoctanoyl-CoA <-> trans-Oct-2-enoyl-CoA + H2O  (cytoplasmic)
   Genes: B9J09_RS09120

6. (S)-3-Hydroxyhexadecanoyl-CoA<=>trans-Hexadec-2-enoyl-CoA+H2O, EC 4.2.1.17, 4.2.1.74
   (S)-3-Hydroxyhexadecanoyl-CoA <-> trans-Hexadec-2-enoyl-CoA + H2O  (cytoplasmic)
   Genes: B9J09_RS09120

7. (3R)-3-Hydroxypalmitoyl-[acyl-carrierprotein]+NADP+<=>3-Oxohexadecanoyl-[acp]+NADPH+H+, EC 1.1.1.100, 2.3.1.86, 2.3.1.85
   (3R)-3-Hydroxypalmitoyl-[acyl-carrier protein] + NADP+ <-> NADPH + 3-Oxohexadecanoyl-[acp] + H+  (cytoplasmic)
   Genes: fabG or B9J09_RS02620 or B9J09_RS01450

8. (R)-3-Hydroxyhexanoyl-[acp]<=>trans-Hex-2-enoyl-[acp]+H2O, EC 2.3.1.86, 2.3.1.85, 4.2.1.59
   (R)-3-Hydroxyhexanoyl-[acp] <-> H2O + trans-Hex-2-enoyl-[acp]  (cytoplasmic)
   Genes: fabA or fabZ

9. Hexanoyl-[acp]+NAD+<=>trans-Hex-2-enoyl-[acp]+NADH+H+, EC 1.3.1.9
   Hexanoyl-[acp] + NAD+ <-> NADH + trans-Hex-2-enoyl-[acp] + H+  (cytoplasmic)
   Genes: B9J09_RS06005

10. Hexanoyl-[acp]+Malonyl-[acyl-carrierprotein]=>3-Oxooctanoyl-[acp]+CO2+Acyl-carrierprotein, EC 2.3.1.179
   Hexanoyl-[acp] + Malonyl-[acyl-carrier protein] -> CO2 + 3-Oxooctanoyl-[acp] + Acyl-carrier protein  (periplasmic)
   Genes: B9J09_RS02630

11. Hexadecanoyl-[acp]+Malonyl-[acyl-carrierprotein]<=>3-Oxostearoyl-[acp]+Acyl-carrierprotein+CO2, EC 2.3.1.179
   Malonyl-[acyl-carrier protein] + Hexadecanoyl-[acp] <-> 3-Oxostearoyl-[acp] + CO2 + Acyl-carrier protein  (periplasmic)
   Genes: B9J09_RS02630 or B9J09_RS06660

12. (S)-Hydroxydecanoyl-CoA<=>trans-Dec-2-enoyl-CoA+H2O, EC 4.2.1.17, 4.2.1.74
   (S)-Hydroxydecanoyl-CoA <-> trans-Dec-2-enoyl-CoA + H2O  (cytoplasmic)
   Genes: B9J09_RS09120

13. Tetradecanoyl-[acp]+Malonyl-[acyl-carrierprotein]=>3-Oxohexadecanoyl-[acp]+CO2+Acyl-carrierprotein, EC 2.3.1.179
   Malonyl-[acyl-carrier protein] + Tetradecanoyl-[acp] -> 3-Oxohexadecanoyl-[acp] + CO2 + Acyl-carrier protein  (periplasmic)
   Genes: B9J09_RS02630

14. (S)-3-Hydroxytetradecanoyl-CoA<=>trans-Tetradec-2-enoyl-CoA+H2O, EC 4.2.1.17, 4.2.1.74
   (S)-3-Hydroxytetradecanoyl-CoA <-> trans-Tetradec-2-enoyl-CoA + H2O  (cytoplasmic)
   Genes: B9J09_RS09120

15. (S)-Hydroxyhexanoyl-CoA<=>trans-Hex-2-enoyl-CoA+H2O, EC 4.2.1.17, 4.2.1.74
   (S)-Hydroxyhexanoyl-CoA <-> trans-Hex-2-enoyl-CoA + H2O  (cytoplasmic)
   Genes: B9J09_RS09120

16. (S)-3-Hydroxybutanoyl-CoA<=>Crotonoyl-CoA+H2O, EC 4.2.1.17
   (S)-3-Hydroxybutanoyl-CoA <-> H2O + Crotonoyl-CoA  (cytoplasmic)
   Genes: B9J09_RS09120

17. Decanoyl-[acp]+Malonyl-[acyl-carrierprotein]=>3-Oxododecanoyl-[acp]+CO2+Acyl-carrierprotein, EC 2.3.1.179
   Decanoyl-[acp] + Malonyl-[acyl-carrier protein] -> CO2 + 3-Oxododecanoyl-[acp] + Acyl-carrier protein  (periplasmic)
   Genes: B9J09_RS02630

18. Butyryl-[acp]+Malonyl-[acyl-carrierprotein]=>3-Oxohexanoyl-[acp]+CO2+Acyl-carrierprotein, EC 2.3.1.179
   Butyryl-[acp] + Malonyl-[acyl-carrier protein] -> 3-Oxohexanoyl-[acp] + CO2 + Acyl-carrier protein  (periplasmic)
   Genes: B9J09_RS02630

19. (3R)-3-Hydroxytetradecanoyl-[acyl-carrierprotein]<=>trans-Tetradec-2-enoyl-[acp]+H2O, EC 2.3.1.86, 2.3.1.85, 4.2.1.59
   (3R)-3-Hydroxytetradecanoyl-[acyl-carrier protein] <-> trans-Tetradec-2-enoyl-[acp] + H2O  (cytoplasmic)
   Genes: fabA or fabZ

20. Tetradecanoyl-[acp]+NAD+<=>trans-Tetradec-2-enoyl-[acp]+NADH+H+, EC 1.3.1.9
   NAD+ + Tetradecanoyl-[acp] <-> trans-Tetradec-2-enoyl-[acp] + NADH + H+  (cytoplasmic)
   Genes: B9J09_RS06005

21. (3R)-3-Hydroxydecanoyl-[acyl-carrierprotein]<=>trans-Dec-2-enoyl-[acp]+H2O, EC 2.3.1.86, 2.3.1.85, 4.2.1.59
   (3R)-3-Hydroxydecanoyl-[acyl-carrier protein] <-> trans-Dec-2-enoyl-[acp] + H2O  (cytoplasmic)
   Genes: fabA or fabZ

22. Decanoyl-[acp]+NAD+<=>trans-Dec-2-enoyl-[acp]+NADH+H+, EC 1.3.1.9
   Decanoyl-[acp] + NAD+ <-> trans-Dec-2-enoyl-[acp] + NADH + H+  (cytoplasmic)
   Genes: B9J09_RS06005

23. (S)-3-Hydroxydodecanoyl-CoA<=>2-trans-Dodecenoyl-CoA+H2O, EC 4.2.1.17, 4.2.1.74
   (S)-3-Hydroxydodecanoyl-CoA <-> H2O + 2-trans-Dodecenoyl-CoA  (cytoplasmic)
   Genes: B9J09_RS09120

24. (3R)-3-Hydroxypalmitoyl-[acyl-carrierprotein]<=>trans-Hexadec-2-enoyl-[acp]+H2O, EC 2.3.1.86, 2.3.1.85, 4.2.1.59
   (3R)-3-Hydroxypalmitoyl-[acyl-carrier protein] <-> trans-Hexadec-2-enoyl-[acp] + H2O  (cytoplasmic)
   Genes: fabA or fabZ

25. Hexadecanoyl-[acp]+NAD+<=>trans-Hexadec-2-enoyl-[acp]+NADH+H+, EC 1.3.1.9
   Hexadecanoyl-[acp] + NAD+ <-> trans-Hexadec-2-enoyl-[acp] + NADH + H+  (cytoplasmic)
   Genes: B9J09_RS06005

26. (3R)-3-Hydroxybutanoyl-[acyl-carrierprotein]+NADP+<=>Acetoacetyl-[acp]+NADPH+H+, EC 1.1.1.100, 2.3.1.86, 2.3.1.85
   NADP+ + (3R)-3-Hydroxybutanoyl-[acyl-carrier protein] <-> NADPH + Acetoacetyl-[acp] + H+  (cytoplasmic)
   Genes: fabG or B9J09_RS02620 or B9J09_RS01450

27. Acetyl-CoA+Malonyl-[acyl-carrierprotein]<=>Acetoacetyl-[acp]+CoA+CO2, EC 2.3.1.180
   Malonyl-[acyl-carrier protein] + Acetyl-CoA <-> CoA + CO2 + Acetoacetyl-[acp]  (cytoplasmic)
   Genes: fabH

28. ATP+Acetyl-CoA+HCO3-+H+=>ADP+Orthophosphate+Malonyl-CoA, EC 6.4.1.2
   ATP + HCO3- + H+ + Acetyl-CoA -> ADP + Orthophosphate + Malonyl-CoA  (cytoplasmic)
   Genes: B9J09_RS00210

29. Malonyl-CoA+Acyl-carrierprotein=>CoA+Malonyl-[acyl-carrierprotein], EC 2.3.1.86, 2.3.1.85, 2.3.1.39
   Malonyl-CoA + Acyl-carrier protein -> Malonyl-[acyl-carrier protein] + CoA  (cytoplasmic)
   Genes: B9J09_RS02615

30. Butyryl-[acp]+Malonyl-[acyl-carrierprotein]=>3-Oxohexanoyl-[acp]+CO2+Acyl-carrierprotein, EC 2.3.1.179, 2.3.1.86, 2.3.1.85, 2.3.1.41
   Malonyl-[acyl-carrier protein] + Butyryl-[acp] -> CO2 + 3-Oxohexanoyl-[acp] + Acyl-carrier protein  (cytoplasmic)
   Genes: B9J09_RS02630

31. Hexadecanoyl-[acp]+Malonyl-[acyl-carrierprotein]<=>3-Oxostearoyl-[acp]+Acyl-carrierprotein+CO2, EC 2.3.1.199, 2.3.1.179, 2.3.1.41
   Malonyl-[acyl-carrier protein] + Hexadecanoyl-[acp] <-> CO2 + 3-Oxostearoyl-[acp] + Acyl-carrier protein  (cytoplasmic)
   Genes: B9J09_RS02630 or fabH or B9J09_RS06660

32. 3-Oxostearoyl-[acp]+NADPH+H+<=>(R)-3-Hydroxyoctadecanoyl-[acp]+NADP+, EC 1.1.1.100
   NADPH + 3-Oxostearoyl-[acp] + H+ <-> NADP+ + (R)-3-Hydroxyoctadecanoyl-[acp]  (cytoplasmic)
   Genes: fabG or B9J09_RS01450 or B9J09_RS02620

33. (R)-3-Hydroxyoctadecanoyl-[acp]<=>(2E)-Octadecenoyl-[acp]+H2O, EC 4.2.1.59
   (R)-3-Hydroxyoctadecanoyl-[acp] <-> (2E)-Octadecenoyl-[acp] + H2O  (cytoplasmic)
   Genes: fabZ

34. (2E)-Octadecenoyl-[acp]+NADH+H+<=>Octadecanoyl-[acyl-carrierprotein]+NAD+, EC 1.3.1.9
   (2E)-Octadecenoyl-[acp] + NADH + H+ <-> Octadecanoyl-[acyl-carrier protein] + NAD+  (cytoplasmic)
   Genes: B9J09_RS06005

35. Octadecanoyl-[acyl-carrierprotein]+2Reducedferredoxin+Oxygen+2H+=>Oleoyl-[acyl-carrierprotein]+2Oxidizedferredoxin+2H2O, EC 1.14.19.2
   Oxygen + Octadecanoyl-[acyl-carrier protein] + 2 Reduced ferredoxin + 2 H+ -> Oleoyl-[acyl-carrier protein] + 2 Oxidized ferredoxin + 2 H2O  (cytoplasmic)

36. (R)-3-Hydroxyhexanoyl-[acp]+NADP+<=>3-Oxohexanoyl-[acp]+NADPH+H+, EC 1.1.1.100, 2.3.1.86, 2.3.1.85
   NADP+ + (R)-3-Hydroxyhexanoyl-[acp] <-> NADPH + 3-Oxohexanoyl-[acp] + H+  (cytoplasmic)
   Genes: fabG or B9J09_RS02620 or B9J09_RS01450

37. Hexanoyl-[acp]+Malonyl-[acyl-carrierprotein]=>3-Oxooctanoyl-[acp]+CO2+Acyl-carrierprotein, EC 2.3.1.179, 2.3.1.86, 2.3.1.85, 2.3.1.41
   Hexanoyl-[acp] + Malonyl-[acyl-carrier protein] -> 3-Oxooctanoyl-[acp] + CO2 + Acyl-carrier protein  (cytoplasmic)
   Genes: B9J09_RS02630

38. (3R)-3-Hydroxyoctanoyl-[acyl-carrierprotein]+NADP+<=>3-Oxooctanoyl-[acp]+NADPH+H+, EC 1.1.1.100, 2.3.1.86, 2.3.1.85
   NADP+ + (3R)-3-Hydroxyoctanoyl-[acyl-carrier protein] <-> 3-Oxooctanoyl-[acp] + NADPH + H+  (cytoplasmic)
   Genes: fabG or B9J09_RS02620 or B9J09_RS01450

39. Tetradecanoyl-[acp]+Malonyl-[acyl-carrierprotein]=>3-Oxohexadecanoyl-[acp]+CO2+Acyl-carrierprotein, EC 2.3.1.179, 2.3.1.86, 2.3.1.85, 2.3.1.41
   Malonyl-[acyl-carrier protein] + Tetradecanoyl-[acp] -> CO2 + 3-Oxohexadecanoyl-[acp] + Acyl-carrier protein  (cytoplasmic)
   Genes: B9J09_RS02630

40. Decanoyl-[acp]+Malonyl-[acyl-carrierprotein]=>3-Oxododecanoyl-[acp]+CO2+Acyl-carrierprotein, EC 2.3.1.179, 2.3.1.86, 2.3.1.85, 2.3.1.41
   Malonyl-[acyl-carrier protein] + Decanoyl-[acp] -> 3-Oxododecanoyl-[acp] + CO2 + Acyl-carrier protein  (cytoplasmic)
   Genes: B9J09_RS02630

41. (R)-3-Hydroxydodecanoyl-[acp]+NADP+<=>3-Oxododecanoyl-[acp]+NADPH+H+, EC 1.1.1.100, 2.3.1.86, 2.3.1.85
   NADP+ + (R)-3-Hydroxydodecanoyl-[acp] <-> NADPH + 3-Oxododecanoyl-[acp] + H+  (cytoplasmic)
   Genes: fabG or B9J09_RS02620 or B9J09_RS01450

42. Octanoyl-[acp]+Malonyl-[acyl-carrierprotein]=>3-Oxodecanoyl-[acp]+CO2+Acyl-carrierprotein, EC 2.3.1.179, 2.3.1.86, 2.3.1.85, 2.3.1.41
   Malonyl-[acyl-carrier protein] + Octanoyl-[acp] -> 3-Oxodecanoyl-[acp] + CO2 + Acyl-carrier protein  (cytoplasmic)
   Genes: B9J09_RS02630

43. (3R)-3-Hydroxydecanoyl-[acyl-carrierprotein]+NADP+<=>3-Oxodecanoyl-[acp]+NADPH+H+, EC 1.1.1.100, 2.3.1.86, 2.3.1.85
   NADP+ + (3R)-3-Hydroxydecanoyl-[acyl-carrier protein] <-> NADPH + 3-Oxodecanoyl-[acp] + H+  (cytoplasmic)
   Genes: fabG or B9J09_RS02620 or B9J09_RS01450

44. Acetyl-[acyl-carrierprotein]+Malonyl-[acyl-carrierprotein]=>Acetoacetyl-[acp]+CO2+Acyl-carrierprotein, EC 2.3.1.179, 2.3.1.86, 2.3.1.85, 2.3.1.41
   Malonyl-[acyl-carrier protein] + Acetyl-[acyl-carrier protein] -> CO2 + Acetoacetyl-[acp] + Acyl-carrier protein  (cytoplasmic)
   Genes: B9J09_RS02630

45. Dodecanoyl-[acyl-carrierprotein]+Malonyl-[acyl-carrierprotein]=>3-Oxotetradecanoyl-[acp]+CO2+Acyl-carrierprotein, EC 2.3.1.179, 2.3.1.86, 2.3.1.85, 2.3.1.41
   Malonyl-[acyl-carrier protein] + Dodecanoyl-[acyl-carrier protein] -> 3-Oxotetradecanoyl-[acp] + CO2 + Acyl-carrier protein  (cytoplasmic)
   Genes: B9J09_RS02630

46. (3R)-3-Hydroxytetradecanoyl-[acyl-carrierprotein]+NADP+<=>3-Oxotetradecanoyl-[acp]+NADPH+H+, EC 1.1.1.100, 2.3.1.86, 2.3.1.85
   NADP+ + (3R)-3-Hydroxytetradecanoyl-[acyl-carrier protein] <-> NADPH + 3-Oxotetradecanoyl-[acp] + H+  (cytoplasmic)
   Genes: fabG or B9J09_RS02620 or B9J09_RS01450

47. Dodecanoyl-[acyl-carrierprotein]+Malonyl-[acyl-carrierprotein]=>3-Oxotetradecanoyl-[acp]+CO2+Acyl-carrierprotein, EC 2.3.1.179
   Dodecanoyl-[acyl-carrier protein] + Malonyl-[acyl-carrier protein] -> CO2 + 3-Oxotetradecanoyl-[acp] + Acyl-carrier protein  (periplasmic)
   Genes: B9J09_RS02630

48. ATP+Hexadecanoicacid+CoA=>AMP+Palmitoyl-CoA+Diphosphate, EC 6.2.1.3
   CoA + Hexadecanoic acid + ATP -> Diphosphate + Palmitoyl-CoA + AMP  (cytoplasmic)
   Genes: B9J09_RS01275

49. Acetyl-[acyl-carrierprotein]+Malonyl-[acyl-carrierprotein]=>Acetoacetyl-[acp]+CO2+Acyl-carrierprotein, EC 2.3.1.179
   Acetyl-[acyl-carrier protein] + Malonyl-[acyl-carrier protein] -> CO2 + Acetoacetyl-[acp] + Acyl-carrier protein  (periplasmic)
   Genes: B9J09_RS02630

50. Butyryl-[acp]+NAD+<=>But-2-enoyl-[acyl-carrierprotein]+NADH+H+, EC 1.3.1.9
   NAD+ + Butyryl-[acp] <-> But-2-enoyl-[acyl-carrier protein] + NADH + H+  (cytoplasmic)
   Genes: B9J09_RS06005

51. (3R)-3-Hydroxybutanoyl-[acyl-carrierprotein]<=>But-2-enoyl-[acyl-carrierprotein]+H2O, EC 2.3.1.86, 2.3.1.85, 4.2.1.59
   (3R)-3-Hydroxybutanoyl-[acyl-carrier protein] <-> But-2-enoyl-[acyl-carrier protein] + H2O  (cytoplasmic)
   Genes: fabA or fabZ

52. Octanoyl-[acp]+Malonyl-[acyl-carrierprotein]=>3-Oxodecanoyl-[acp]+CO2+Acyl-carrierprotein, EC 2.3.1.179
   Octanoyl-[acp] + Malonyl-[acyl-carrier protein] -> 3-Oxodecanoyl-[acp] + CO2 + Acyl-carrier protein  (periplasmic)
   Genes: B9J09_RS02630

Genes: B9J09_RS02630, fabH, fabA, fabZ, B9J09_RS06005, B9J09_RS09120, fabG, B9J09_RS01450, B9J09_RS02620, B9J09_RS02615, B9J09_RS06660, B9J09_RS00210, B9J09_RS01275

Subsystem: Fatty acid metabolism